Complex: nNos-Capon-Dexras1 complex
Organism: Rattus norvegicus
Source: CORUM 5.0

Subunits:
1. Nos1
2. Nos1ap
3. Rasd1